Pyruvate metabolism (KEGG pathway; reactions matched in BKMS-react) (part 2 of 2)

44. ATP + pyruvate + phosphate = AMP + phosphoenolpyruvate + diphosphate
   enzyme: pyruvate, phosphate dikinase (EC 2.7.9.1) [Arabidopsis thaliana PPDK]
   note: multi-step reaction; natural substrates, multi-step reaction
   ids: KEGG R00206; MetaCyc PYRUVATEORTHOPHOSPHATE-DIKINASE-RXN; SABIO-RK 147; BRENDA BR48096
45. ATP + pyruvate + H2O = AMP + phosphoenolpyruvate + phosphate
   enzyme: pyruvate kinase (EC 2.7.1.40) [Homo sapiens PKM, PKLR; Mus musculus Pkm, Pklr; Saccharomyces cerevisiae S288C CDC19, PYK2; Escherichia coli K-12 pykF, pykA; Arabidopsis thaliana At4g26390, PKP1, PKP2, PKP3, PKP4; Bacillus subtilis subsp. subtilis str. 168 pyk]; pyruvate, water dikinase (EC 2.7.9.2) [Escherichia coli K-12 ppsA]
   note: multi-step reaction; natural substrates, multi-step reaction
   ids: KEGG R00199; MetaCyc PEPSYNTH-RXN; SABIO-RK 148; BRENDA BR48097
46. Pyruvate + Thiamin diphosphate <=> 2-(alpha-Hydroxyethyl)thiamine diphosphate + CO2
   enzyme: no enzyme assigned; pyruvate dehydrogenase (acetyl-transferring) (EC 1.2.4.1) [Homo sapiens PDHA2, PDHA1, PDHB; Mus musculus Pdha2, Pdha1, Pdhb; Saccharomyces cerevisiae S288C PDA1, PDB1; Escherichia coli K-12 aceE; Arabidopsis thaliana E1 ALPHA, IAR4, PDH-E1 ALPHA, PDH2, PDH-E1 BETA, E1-BETA-2; Bacillus subtilis subsp. subtilis str. 168 pdhA, pdhB]; pyruvate decarboxylase (EC 4.1.1.1) [Arabidopsis thaliana PDC1, PDC2, PDC3, PDC4]; acetolactate synthase (EC 2.2.1.6) [Saccharomyces cerevisiae S288C ILV2; Escherichia coli K-12 ilvB, ilvG, ilvH, ilvI, ilvM, ilvN; Arabidopsis thaliana ALS; Bacillus subtilis subsp. subtilis str. 168 ilvB, ilvH, alsS]
   note: 2-oxoglutarate dehydrogenase complex: pyruvate dehydrogenase (see R01699), subsequently R03270   TPP-dependent enzymatic reaction (see R00006), subsequently R03050   TPP-dependent enzymatic reaction (see R00226), subsequently R04672   TPP-dependent enzymatic reaction (see R00224), subsequently R00755   TPP-dependent enzymatic reaction (see R08648), subsequently R04673; This is a partial reaction of |FRAME: RXN0-1134 "EC 1.2.4.1, pyruvate dehydrogenase (acetyl-transferring)"|, which catalyzes the following reactions:  |FRAME: RXN-12583|  |FRAME:RXN-12508|; natural substrates, multi-step reaction
   ids: KEGG R00014; MetaCyc RXN-12583; SABIO-RK 6479
47. Pyruvate + CO2 <=> 2-Hydroxyethylenedicarboxylate
   enzyme: no enzyme assigned;  (EC 4.1.1)
   note: natural substrates
   ids: KEGG R00219; MetaCyc RXN-21383
48. (S)-Lactate = (R)-lactate
   enzyme: lactate racemase (EC 5.1.2.1); mandelate racemase (EC 5.1.2.2); no enzyme assigned
   note: natural substrates
   ids: KEGG R01450; MetaCyc LACTATE-RACEMASE-RXN,RXN-22603; BRENDA BR178
49. (S)-lactate + NAD+ = pyruvate + NADH + H+
   enzyme: L-lactate dehydrogenase (EC 1.1.1.27) [Homo sapiens LDHAL6A, LDHAL6B, LDHA, LDHB, LDHC; Mus musculus Ldha, Ldhb, Ldhc; Bacillus subtilis subsp. subtilis str. 168 ldh]; D-lactate dehydrogenase (EC 1.1.1.28) [Escherichia coli K-12 ldhA]; L-2-hydroxycarboxylate dehydrogenase (NAD+) (EC 1.1.1.337); malate dehydrogenase (EC 1.1.1.37) [Homo sapiens MDH1, MDH2, PHGDH; Mus musculus Mdh1, Mdh2; Saccharomyces cerevisiae S288C MDH2, MDH1, MDH3; Escherichia coli K-12 mdh; Arabidopsis thaliana MDH1, MDH2, MDH3, At1g53240, At3g15020, At3g47520, PMDH1, PMDH2; Bacillus subtilis subsp. subtilis str. 168 mdh]; L-2-hydroxycarboxylate dehydrogenase [NAD(P)+] (EC 1.1.1.375); malate dehydrogenase (oxaloacetate-decarboxylating) (EC 1.1.1.38) [Homo sapiens ME2; Mus musculus Me2; Saccharomyces cerevisiae S288C MAE1; Escherichia coli K-12 maeA; Bacillus subtilis subsp. subtilis str. 168 mleA, maeA, malS]
   note: natural substrates
   ids: KEGG R00703; MetaCyc L-LACTATE-DEHYDROGENASE-RXN; SABIO-RK 61; BRENDA BR29287
50. (S)-lactate + O2 = acetate + CO2 + H2O
   enzyme: lactate 2-monooxygenase (EC 1.13.12.4)
   note: natural substrates
   ids: KEGG R00319; MetaCyc RXN-19631; BRENDA BR40547
51. (S)-lactate = formate + acetaldehyde
   enzyme: lactate aldolase (EC 4.1.2.36)
   note: natural substrates
   ids: KEGG R00753; MetaCyc LACTATE-ALDOLASE-RXN; BRENDA BR48322
52. acetyl-CoA + H2O = CoA + acetate
   enzyme: acetyl-CoA hydrolase (EC 3.1.2.1) [Homo sapiens ACOT12, ACOT8, ACAA2; Mus musculus Acot12, Acot8, Acaa2; Saccharomyces cerevisiae S288C ACH1, EAT1]; (S)-methylmalonyl-CoA hydrolase (EC 3.1.2.17); ADP-dependent short-chain-acyl-CoA hydrolase (EC 3.1.2.18); palmitoyl-CoA hydrolase (EC 3.1.2.2) [Homo sapiens ACOT11, ACOT13, ACOT1, ACOT2, ACOT4, ACOT8, ACOT9, BAAT, ACOT7, MBLAC2, PLA2G6, PPT1; Mus musculus Acot11, Acot13, Acot1, Acot2, Acot3, Acot5, Acot8, Acot9, Baat, Acot7, Mblac2, Pla2g6; Saccharomyces cerevisiae S288C TES1; Escherichia coli K-12 tesA; Arabidopsis thaliana ACH2]; acyl-CoA hydrolase (EC 3.1.2.20) [Saccharomyces cerevisiae S288C ATF1; Escherichia coli K-12 tesB, yigI; Arabidopsis thaliana CNTE1, ACH2]; 4-hydroxybenzoyl-CoA thioesterase (EC 3.1.2.23); phenylacetyl-CoA hydrolase (EC 3.1.2.25); fluoroacetyl-CoA thioesterase (EC 3.1.2.29); acetyl-CoA C-acyltransferase (EC 2.3.1.16) [Homo sapiens HADHB, SCP2, ACAA1, ACAA2; Mus musculus Hadhb, Scp2, Acaa1a, Acaa1b, Acaa2; Saccharomyces cerevisiae S288C POT1; Escherichia coli K-12 fadA, fadI; Arabidopsis thaliana KAT1, PED1, KAT5; Bacillus subtilis subsp. subtilis str. 168 fadA]; carboxymethylproline synthase (EC 2.3.1.226); homoserine O-acetyltransferase (EC 2.3.1.31) [Saccharomyces cerevisiae S288C MET2; Bacillus subtilis subsp. subtilis str. 168 metAA]; hydroxymethylglutaryl-CoA synthase (EC 2.3.3.10) [Homo sapiens HMGCS1, HMGCS2; Mus musculus Hmgcs1, Hmgcs2; Saccharomyces cerevisiae S288C ERG13; Arabidopsis thaliana HMGS]; 2-isopropylmalate synthase (EC 2.3.3.13) [Saccharomyces cerevisiae S288C LEU4, LEU9; Escherichia coli K-12 leuA; Arabidopsis thaliana IPMS1, IPMS2; Bacillus subtilis subsp. subtilis str. 168 leuA]
   note: natural substrates
   ids: KEGG R00227; MetaCyc ACETYL-COA-HYDROLASE-RXN; SABIO-RK 171; BRENDA BR11726
53. acetyl-CoA + formate = CoA + pyruvate
   enzyme: formate C-acetyltransferase (EC 2.3.1.54) [Escherichia coli K-12 pflB, tdcE]
   note: natural substrates
   ids: KEGG R00212; MetaCyc PYRUVFORMLY-RXN; SABIO-RK 146; BRENDA BR44056
54. acetyl-CoA + phosphate = CoA + acetyl phosphate
   enzyme: phosphate butyryltransferase (EC 2.3.1.19) [Bacillus subtilis subsp. subtilis str. 168 yqiS]; phosphate propanoyltransferase (EC 2.3.1.222); phosphate acetyltransferase (EC 2.3.1.8) [Escherichia coli K-12 eutD, pta; Bacillus subtilis subsp. subtilis str. 168 pta]
   note: natural substrates
   ids: KEGG R00230; MetaCyc PHOSACETYLTRANS-RXN; SABIO-RK 72; BRENDA BR44082
55. 2 acetyl-CoA = CoA + acetoacetyl-CoA
   enzyme: acetyl-CoA C-myristoyltransferase (EC 2.3.1.155) [Homo sapiens SCP2, ACAA1; Mus musculus Scp2, Acaa1a, Acaa1b]; acetyl-CoA C-acyltransferase (EC 2.3.1.16) [Homo sapiens HADHB, SCP2, ACAA1, ACAA2; Mus musculus Hadhb, Scp2, Acaa1a, Acaa1b, Acaa2; Saccharomyces cerevisiae S288C POT1; Escherichia coli K-12 fadA, fadI; Arabidopsis thaliana KAT1, PED1, KAT5; Bacillus subtilis subsp. subtilis str. 168 fadA]; [acyl-carrier-protein] S-acetyltransferase (EC 2.3.1.38) [Homo sapiens FASN; Mus musculus Fasn; Saccharomyces cerevisiae S288C FAS1]; acetyl-CoA C-acetyltransferase (EC 2.3.1.9) [Homo sapiens ACAT2, ACAA1, ACAT1, ACAA2; Mus musculus Acat2, Acaa1a, Acaa1b, Acat1, Acaa2; Saccharomyces cerevisiae S288C ERG10; Escherichia coli K-12 atoB, yqeF; Arabidopsis thaliana ACCT1, ACCT2; Bacillus subtilis subsp. subtilis str. 168 mmgA]; hydroxymethylglutaryl-CoA reductase (NADPH) (EC 1.1.1.34) [Homo sapiens HMGCR; Mus musculus Hmgcr; Saccharomyces cerevisiae S288C HMG1, HMG2; Arabidopsis thaliana HMG1, HMG2]
   note: natural substrates
   ids: KEGG R00238; MetaCyc ACETYL-COA-ACETYLTRANSFER-RXN; SABIO-RK 531; BRENDA BR44092
56. (S)-malate + NAD+ = oxaloacetate + NADH + H+
   enzyme: L-lactate dehydrogenase (EC 1.1.1.27) [Homo sapiens LDHAL6A, LDHAL6B, LDHA, LDHB, LDHC; Mus musculus Ldha, Ldhb, Ldhc; Bacillus subtilis subsp. subtilis str. 168 ldh]; D-lactate dehydrogenase (EC 1.1.1.28) [Escherichia coli K-12 ldhA]; malate dehydrogenase [NAD(P)+] (EC 1.1.1.299); L-2-hydroxycarboxylate dehydrogenase (NAD+) (EC 1.1.1.337); malate dehydrogenase (EC 1.1.1.37) [Homo sapiens MDH1, MDH2, PHGDH; Mus musculus Mdh1, Mdh2; Saccharomyces cerevisiae S288C MDH2, MDH1, MDH3; Escherichia coli K-12 mdh; Arabidopsis thaliana MDH1, MDH2, MDH3, At1g53240, At3g15020, At3g47520, PMDH1, PMDH2; Bacillus subtilis subsp. subtilis str. 168 mdh]; L-2-hydroxycarboxylate dehydrogenase [NAD(P)+] (EC 1.1.1.375); malate dehydrogenase (oxaloacetate-decarboxylating) (EC 1.1.1.38) [Homo sapiens ME2; Mus musculus Me2; Saccharomyces cerevisiae S288C MAE1; Escherichia coli K-12 maeA; Bacillus subtilis subsp. subtilis str. 168 mleA, maeA, malS]; hydroxypyruvate reductase (EC 1.1.1.81) [Homo sapiens GRHPR; Mus musculus Grhpr; Saccharomyces cerevisiae S288C GOR1; Escherichia coli K-12 ghrA, ghrB; Arabidopsis thaliana HPR2, HPR3]; malate dehydrogenase (NADP+) (EC 1.1.1.82) [Arabidopsis thaliana At5g58330]; 3-isopropylmalate dehydrogenase (EC 1.1.1.85) [Saccharomyces cerevisiae S288C LEU2; Escherichia coli K-12 leuB; Arabidopsis thaliana IMDH1, IMDH2, IMDH3; Bacillus subtilis subsp. subtilis str. 168 leuB]; phosphoglycerate dehydrogenase (EC 1.1.1.95) [Homo sapiens PHGDH; Mus musculus Phgdh; Saccharomyces cerevisiae S288C SER33, SER3; Escherichia coli K-12 serA; Arabidopsis thaliana PGDH1, PGDH2, PGDH3; Bacillus subtilis subsp. subtilis str. 168 serA]; diiodophenylpyruvate reductase (EC 1.1.1.96)
   note: natural substrates
   ids: KEGG R00342; MetaCyc MALATE-DEH-RXN,RXN-10813_WOP; SABIO-RK 113; BRENDA BR29300,BS188027
57. (S)-malate + NAD+ = pyruvate + CO2 + NADH + H+
   enzyme: malate dehydrogenase (oxaloacetate-decarboxylating) (EC 1.1.1.38) [Homo sapiens ME2; Mus musculus Me2; Saccharomyces cerevisiae S288C MAE1; Escherichia coli K-12 maeA; Bacillus subtilis subsp. subtilis str. 168 mleA, maeA, malS]; malate dehydrogenase (decarboxylating) (EC 1.1.1.39) [Arabidopsis thaliana NAD-ME1, NAD-ME2]; malate dehydrogenase (oxaloacetate-decarboxylating) (NADP+) (EC 1.1.1.40) [Homo sapiens ME3, ME1; Mus musculus Me3, Me1; Escherichia coli K-12 maeB; Arabidopsis thaliana NADP-ME1, NADP-ME2, NADP-ME3, NADP-ME4; Bacillus subtilis subsp. subtilis str. 168 ytsJ]; 3-isopropylmalate dehydrogenase (EC 1.1.1.85) [Saccharomyces cerevisiae S288C LEU2; Escherichia coli K-12 leuB; Arabidopsis thaliana IMDH1, IMDH2, IMDH3; Bacillus subtilis subsp. subtilis str. 168 leuB]; meso-tartrate dehydrogenase (EC 1.3.1.7)
   note: natural substrates
   ids: KEGG R00214; MetaCyc 1.1.1.39-RXN,RXN-19748; SABIO-RK 141; BRENDA BR29301,BS188113
58. (S)-malate + NADP+ = pyruvate + CO2 + NADPH + H+
   enzyme: malate dehydrogenase (oxaloacetate-decarboxylating) (EC 1.1.1.38) [Homo sapiens ME2; Mus musculus Me2; Saccharomyces cerevisiae S288C MAE1; Escherichia coli K-12 maeA; Bacillus subtilis subsp. subtilis str. 168 mleA, maeA, malS]; malate dehydrogenase (decarboxylating) (EC 1.1.1.39) [Arabidopsis thaliana NAD-ME1, NAD-ME2]; malate dehydrogenase (oxaloacetate-decarboxylating) (NADP+) (EC 1.1.1.40) [Homo sapiens ME3, ME1; Mus musculus Me3, Me1; Escherichia coli K-12 maeB; Arabidopsis thaliana NADP-ME1, NADP-ME2, NADP-ME3, NADP-ME4; Bacillus subtilis subsp. subtilis str. 168 ytsJ]; isocitrate dehydrogenase (NADP+) (EC 1.1.1.42) [Homo sapiens IDH1, IDH2; Mus musculus Idh1, Idh2; Saccharomyces cerevisiae S288C IDP2, IDP3, IDP1; Escherichia coli K-12 icd; Arabidopsis thaliana CICDH, At5g14590, ICDH; Bacillus subtilis subsp. subtilis str. 168 icd]; 3-isopropylmalate dehydrogenase (EC 1.1.1.85) [Saccharomyces cerevisiae S288C LEU2; Escherichia coli K-12 leuB; Arabidopsis thaliana IMDH1, IMDH2, IMDH3; Bacillus subtilis subsp. subtilis str. 168 leuB]
   note: natural substrates
   ids: KEGG R00216; MetaCyc MALIC-NADP-RXN; SABIO-RK 142; BRENDA BR29303,BS355850
59. (S)-malate + NADP+ = oxaloacetate + NADPH + H+
   enzyme: malate dehydrogenase [NAD(P)+] (EC 1.1.1.299); malate dehydrogenase (EC 1.1.1.37) [Homo sapiens MDH1, MDH2, PHGDH; Mus musculus Mdh1, Mdh2; Saccharomyces cerevisiae S288C MDH2, MDH1, MDH3; Escherichia coli K-12 mdh; Arabidopsis thaliana MDH1, MDH2, MDH3, At1g53240, At3g15020, At3g47520, PMDH1, PMDH2; Bacillus subtilis subsp. subtilis str. 168 mdh]; L-2-hydroxycarboxylate dehydrogenase [NAD(P)+] (EC 1.1.1.375); glyoxylate reductase (NADP+) (EC 1.1.1.79) [Homo sapiens GRHPR; Mus musculus Grhpr; Saccharomyces cerevisiae S288C GOR1; Escherichia coli K-12 ghrA, ghrB; Arabidopsis thaliana GLYR1, GLYR2, HPR2, HPR3]; hydroxypyruvate reductase (EC 1.1.1.81) [Homo sapiens GRHPR; Mus musculus Grhpr; Saccharomyces cerevisiae S288C GOR1; Escherichia coli K-12 ghrA, ghrB; Arabidopsis thaliana HPR2, HPR3]; malate dehydrogenase (NADP+) (EC 1.1.1.82) [Arabidopsis thaliana At5g58330]
   note: natural substrates
   ids: KEGG R00343; MetaCyc MALATE-DEHYDROGENASE-NADP+-RXN,RXN-10813; SABIO-RK 143; BRENDA BR29342,BS188648
60. (S)-malate = fumarate + H2O
   enzyme: fumarate hydratase (EC 4.2.1.2) [Homo sapiens FH; Mus musculus Fh; Saccharomyces cerevisiae S288C FUM1; Escherichia coli K-12 fumA, fumB, fumC, fumD, fumE; Arabidopsis thaliana FUM1, FUM2; Bacillus subtilis subsp. subtilis str. 168 fumC]; (S)-2-methylmalate dehydratase (EC 4.2.1.34)
   note: natural substrates
   ids: KEGG R01082; MetaCyc FUMHYDR-RXN; SABIO-RK 256; BRENDA BR3389
61. (S)-Malate + FAD <=> Oxaloacetate + FADH2
   enzyme: malate dehydrogenase (quinone) (EC 1.1.5.4) [Escherichia coli K-12 mqo]
   note: natural substrates
   ids: KEGG R01257
62. ATP + acetate = ADP + acetyl phosphate
   enzyme: acetate kinase (EC 2.7.2.1) [Escherichia coli K-12 ackA, eutP, eutQ; Bacillus subtilis subsp. subtilis str. 168 ackA]; propionate kinase (EC 2.7.2.15) [Escherichia coli K-12 tdcD]; carbamate kinase (EC 2.7.2.2) [Escherichia coli K-12 allK]; phosphoribosylglycinamide formyltransferase 1 (EC 2.1.2.2) [Homo sapiens GART; Mus musculus Gart; Saccharomyces cerevisiae S288C ADE8; Escherichia coli K-12 purN; Arabidopsis thaliana PUR3; Bacillus subtilis subsp. subtilis str. 168 purN]
   note: natural substrates
   ids: KEGG R00315; MetaCyc ACETATEKIN-RXN; SABIO-RK 71; BRENDA BR47820
63. diphosphate + acetate = phosphate + acetyl phosphate
   enzyme: acetate kinase (diphosphate) (EC 2.7.2.12)
   note: natural substrates
   ids: KEGG R00320; MetaCyc ACETATE-KINASE-PYROPHOSPHATE-RXN; BRENDA BR47822
64. ATP + acetate + CoA = ADP + phosphate + acetyl-CoA
   enzyme: acetate-CoA ligase (EC 6.2.1.1) [Homo sapiens ACSS1, ACSS2, ACSS3, DIP2A; Mus musculus Acss1, Acss2, Acss3, Dip2a; Saccharomyces cerevisiae S288C ACS1, ACS2; Escherichia coli K-12 acs; Arabidopsis thaliana ACS, AAE7; Bacillus subtilis subsp. subtilis str. 168 acsA]; acetate-CoA ligase (ADP-forming) (EC 6.2.1.13); carboxylic acid-CoA ligase (NDP-forming) (EC 6.2.1.B11)
   note: natural substrates
   ids: KEGG R00229; MetaCyc ACETATE--COA-LIGASE-ADP-FORMING-RXN; SABIO-RK 180; BRENDA BR64
65. ATP + Acetate <=> Diphosphate + Acetyl adenylate
   enzyme: acetate-CoA ligase (EC 6.2.1.1) [Homo sapiens ACSS1, ACSS2, ACSS3, DIP2A; Mus musculus Acss1, Acss2, Acss3, Dip2a; Saccharomyces cerevisiae S288C ACS1, ACS2; Escherichia coli K-12 acs; Arabidopsis thaliana ACS, AAE7; Bacillus subtilis subsp. subtilis str. 168 acsA]
   note: the first step of two-step reaction (see R00235, R00316+R00236)   subsequently R00236; natural substrates
   ids: KEGG R00316
66. acetaldehyde + CoA + NAD+ = acetyl-CoA + NADH + H+
   enzyme: acetaldehyde dehydrogenase (acetylating) (EC 1.2.1.10) [Escherichia coli K-12 mhpF, adhE, eutE]; hexadecanal dehydrogenase (acylating) (EC 1.2.1.42); butanal dehydrogenase (EC 1.2.1.57); propanal dehydrogenase (CoA-propanoylating) (EC 1.2.1.87)
   note: natural substrates
   ids: KEGG R00228; MetaCyc ACETALD-DEHYDROG-RXN; SABIO-RK 163; BRENDA BR36771
67. acetaldehyde + NAD+ + H2O = acetate + NADH + H+
   enzyme: xanthine dehydrogenase (EC 1.17.1.4) [Homo sapiens XDH; Mus musculus Xdh; Escherichia coli K-12 xdhA, xdhB; Arabidopsis thaliana XDH1, XDH2; Bacillus subtilis subsp. subtilis str. 168 pucA, pucC, pucD, pucE]; acetaldehyde dehydrogenase (acetylating) (EC 1.2.1.10) [Escherichia coli K-12 mhpF, adhE, eutE]; malonate-semialdehyde dehydrogenase (acetylating) (EC 1.2.1.18); aminobutyraldehyde dehydrogenase (EC 1.2.1.19) [Homo sapiens ALDH1A1, ALDH9A1, ALDH2; Mus musculus Aldh1a1, Aldh9a1, Aldh2; Escherichia coli K-12 patD, puuC; Arabidopsis thaliana ALDH10A8, ALDH10A9]; glycolaldehyde dehydrogenase (EC 1.2.1.21) [Escherichia coli K-12 aldA]; lactaldehyde dehydrogenase (EC 1.2.1.22) [Escherichia coli K-12 aldA]; succinate-semialdehyde dehydrogenase (NAD+) (EC 1.2.1.24) [Homo sapiens ALDH2, ALDH5A1; Mus musculus Aldh2, Aldh5a1; Escherichia coli K-12 puuC; Arabidopsis thaliana ALDH5F1]; 2,5-dioxovalerate dehydrogenase (EC 1.2.1.26) [Bacillus subtilis subsp. subtilis str. 168 gucD]; benzaldehyde dehydrogenase (NAD+) (EC 1.2.1.28) [Homo sapiens ALDH1A1, ALDH1B1, ALDH3A1, ALDH3B1; Mus musculus Aldh1a1, Aldh1b1, Aldh3a1, Aldh3b1; Bacillus subtilis subsp. subtilis str. 168 yfmT]; aldehyde dehydrogenase (NAD+) (EC 1.2.1.3) [Homo sapiens ALDH1A1, ALDH1B1, ALDH3A2, ALDH3B2, ALDH7A1, ALDH9A1, ALDH2; Mus musculus Aldh1a1, Aldh1a7, Aldh1b1, Aldh3a2, Aldh3b2, Aldh3b3, Aldh7a1, Aldh9a1, Aldh2; Saccharomyces cerevisiae S288C ALD2, ALD3, HFD1; Arabidopsis thaliana ALDH22A1, ALDH2B4, ALDH2B7, ALDH2C4, ALDH3F1, ALDH3H1, ALDH3I1, ALDH7B4; Bacillus subtilis subsp. subtilis str. 168 ywdH, aldX, dhaS, aldY]; L-aminoadipate-semialdehyde dehydrogenase (EC 1.2.1.31) [Homo sapiens ALDH7A1; Mus musculus Aldh7a1; Saccharomyces cerevisiae S288C LYS2]; aminomuconate-semialdehyde dehydrogenase (EC 1.2.1.32) [Homo sapiens ALDH8A1; Mus musculus Aldh8a1]; retinal dehydrogenase (EC 1.2.1.36) [Homo sapiens ALDH1A1, ALDH1A2, ALDH1A3, ALDH1B1, ALDH2; Mus musculus Aldh1a1, Aldh1a2, Aldh1a3, Aldh1b1, Aldh2]; phenylacetaldehyde dehydrogenase (EC 1.2.1.39) [Escherichia coli K-12 feaB]; aldehyde dehydrogenase (NADP+) (EC 1.2.1.4) [Saccharomyces cerevisiae S288C ALD5, ALD6; Escherichia coli K-12 aldB]; glutamate-5-semialdehyde dehydrogenase (EC 1.2.1.41) [Homo sapiens ALDH18A1; Mus musculus Aldh18a1; Saccharomyces cerevisiae S288C PRO2; Escherichia coli K-12 proA; Arabidopsis thaliana P5CSA, P5CSB; Bacillus subtilis subsp. subtilis str. 168 proA]; formaldehyde dehydrogenase (EC 1.2.1.46) [Homo sapiens ALDH9A1, ALDH2; Mus musculus Aldh9a1, Aldh2; Bacillus subtilis subsp. subtilis str. 168 yycR]; 4-trimethylammoniobutyraldehyde dehydrogenase (EC 1.2.1.47) [Homo sapiens ALDH9A1; Mus musculus Aldh9a1; Arabidopsis thaliana ALDH10A8, ALDH10A9]; long-chain-aldehyde dehydrogenase (EC 1.2.1.48) [Homo sapiens ALDH3B1, ALDH3B2; Mus musculus Aldh3b1, Aldh3b2]; aldehyde dehydrogenase [NAD(P)+] (EC 1.2.1.5) [Homo sapiens ALDH3A1, ALDH3B1; Mus musculus Aldh3a1, Aldh3b1; Saccharomyces cerevisiae S288C ALD4]; salicylaldehyde dehydrogenase (EC 1.2.1.65); fluoroacetaldehyde dehydrogenase (EC 1.2.1.69); betaine-aldehyde dehydrogenase (EC 1.2.1.8) [Homo sapiens ALDH7A1; Mus musculus Aldh7a1; Escherichia coli K-12 betA, betB; Arabidopsis thaliana ALDH10A8, ALDH10A9; Bacillus subtilis subsp. subtilis str. 168 gbsA]; 2-hydroxymuconate-6-semialdehyde dehydrogenase (EC 1.2.1.85); L-glutamate gamma-semialdehyde dehydrogenase (EC 1.2.1.88) [Homo sapiens ALDH4A1; Mus musculus Aldh4a1; Saccharomyces cerevisiae S288C PUT2; Escherichia coli K-12 putA; Arabidopsis thaliana ALDH12A1; Bacillus subtilis subsp. subtilis str. 168 putC, rocA]; 4-(gamma-glutamylamino)butanal dehydrogenase (EC 1.2.1.99) [Escherichia coli K-12 puuC]; aldehyde ferredoxin oxidoreductase (EC 1.2.7.5)
   note: NADP+ (ec 1.2.1.5, see R00711); natural substrates
   ids: KEGG R00710; MetaCyc RXN66-3; SABIO-RK 544; BRENDA BS189125
68. acetaldehyde + NADP+ + H2O = acetate + NADPH + H+
   enzyme:  (EC 1.2.1); aminobutyraldehyde dehydrogenase (EC 1.2.1.19) [Homo sapiens ALDH1A1, ALDH9A1, ALDH2; Mus musculus Aldh1a1, Aldh9a1, Aldh2; Escherichia coli K-12 patD, puuC; Arabidopsis thaliana ALDH10A8, ALDH10A9]; succinate-semialdehyde dehydrogenase (NAD+) (EC 1.2.1.24) [Homo sapiens ALDH2, ALDH5A1; Mus musculus Aldh2, Aldh5a1; Escherichia coli K-12 puuC; Arabidopsis thaliana ALDH5F1]; 2,5-dioxovalerate dehydrogenase (EC 1.2.1.26) [Bacillus subtilis subsp. subtilis str. 168 gucD]; aldehyde dehydrogenase (NAD+) (EC 1.2.1.3) [Homo sapiens ALDH1A1, ALDH1B1, ALDH3A2, ALDH3B2, ALDH7A1, ALDH9A1, ALDH2; Mus musculus Aldh1a1, Aldh1a7, Aldh1b1, Aldh3a2, Aldh3b2, Aldh3b3, Aldh7a1, Aldh9a1, Aldh2; Saccharomyces cerevisiae S288C ALD2, ALD3, HFD1; Arabidopsis thaliana ALDH22A1, ALDH2B4, ALDH2B7, ALDH2C4, ALDH3F1, ALDH3H1, ALDH3I1, ALDH7B4; Bacillus subtilis subsp. subtilis str. 168 ywdH, aldX, dhaS, aldY]; retinal dehydrogenase (EC 1.2.1.36) [Homo sapiens ALDH1A1, ALDH1A2, ALDH1A3, ALDH1B1, ALDH2; Mus musculus Aldh1a1, Aldh1a2, Aldh1a3, Aldh1b1, Aldh2]; phenylacetaldehyde dehydrogenase (EC 1.2.1.39) [Escherichia coli K-12 feaB]; aldehyde dehydrogenase (NADP+) (EC 1.2.1.4) [Saccharomyces cerevisiae S288C ALD5, ALD6; Escherichia coli K-12 aldB]; aldehyde dehydrogenase [NAD(P)+] (EC 1.2.1.5) [Homo sapiens ALDH3A1, ALDH3B1; Mus musculus Aldh3a1, Aldh3b1; Saccharomyces cerevisiae S288C ALD4]; betaine-aldehyde dehydrogenase (EC 1.2.1.8) [Homo sapiens ALDH7A1; Mus musculus Aldh7a1; Escherichia coli K-12 betA, betB; Arabidopsis thaliana ALDH10A8, ALDH10A9; Bacillus subtilis subsp. subtilis str. 168 gbsA]; L-glutamate gamma-semialdehyde dehydrogenase (EC 1.2.1.88) [Homo sapiens ALDH4A1; Mus musculus Aldh4a1; Saccharomyces cerevisiae S288C PUT2; Escherichia coli K-12 putA; Arabidopsis thaliana ALDH12A1; Bacillus subtilis subsp. subtilis str. 168 putC, rocA]
   note: NAD+ (ec 1.2.1.5, see R00710); natural substrates
   ids: KEGG R00711; MetaCyc RXN0-3962; SABIO-RK 541; BRENDA BS231682
69. acetyl phosphate + H2O = acetate + phosphate
   enzyme: acid phosphatase (EC 3.1.3.2) [Homo sapiens ACP7, ACP5, ACP1, ACP2, ACP3; Mus musculus Acp7, Acp5, Acp1, Acp2, Acp3; Saccharomyces cerevisiae S288C PHO3, PHO5, PHO11, PHO12, DIA3, LTP1; Escherichia coli K-12 aphA; Arabidopsis thaliana PAP10, PAP11, PAP12, PAP13, PAP15, PAP17, PAP18, PAP19, PAP20, PAP21, PAP22, PAP23]; acylphosphatase (EC 3.6.1.7) [Homo sapiens ACYP1, ACYP2; Mus musculus Acyp1, Acyp2; Escherichia coli K-12 yccX; Bacillus subtilis subsp. subtilis str. 168 acyP]; P-type phospholipid transporter (EC 7.6.2.1) [Homo sapiens ABCA1, ABCA3, ABCA4, ABCA7, ABCA12, ATP10A, ATP10B, ATP10D, ATP11A, ATP11B, ATP11C, ATP8A1; Mus musculus Abca1, Abca3, Abca4, Abca12, Atp10a, Atp10b, Atp10d, Atp11a, Atp11b, Atp11c, Atp8a1, Atp8a2; Saccharomyces cerevisiae S288C DRS2, DNF2, DNF1, NEO1, DNF3; Arabidopsis thaliana ALA10, ALA11, ALA12, ALA1, ALA2, ALA3, ALA4, ALA5, ALA6, ALA7, ALA8, ALA9]
   note: natural substrates
   ids: KEGG R00317; SABIO-RK 535; BRENDA BS165360
70. 2-Hydroxyethylenedicarboxylate <=> Acetylenedicarboxylate + H2O
   enzyme: acetylenedicarboxylate decarboxylase (EC 4.1.1.78); no enzyme assigned
   note: natural substrates
   ids: KEGG R04177; MetaCyc RXN-21382
71. (R)-lactate + NAD+ = pyruvate + NADH + H+
   enzyme: L-lactate dehydrogenase (EC 1.1.1.27) [Homo sapiens LDHAL6A, LDHAL6B, LDHA, LDHB, LDHC; Mus musculus Ldha, Ldhb, Ldhc; Bacillus subtilis subsp. subtilis str. 168 ldh]; D-lactate dehydrogenase (EC 1.1.1.28) [Escherichia coli K-12 ldhA]; D-2-hydroxyacid dehydrogenase (NAD+) (EC 1.1.1.345)
   note: natural substrates
   ids: KEGG R00704; MetaCyc DLACTDEHYDROGNAD-RXN; SABIO-RK 155; BRENDA BR29291
72. Acetyl adenylate + CoA <=> AMP + Acetyl-CoA
   enzyme: acetate-CoA ligase (EC 6.2.1.1) [Homo sapiens ACSS1, ACSS2, ACSS3, DIP2A; Mus musculus Acss1, Acss2, Acss3, Dip2a; Saccharomyces cerevisiae S288C ACS1, ACS2; Escherichia coli K-12 acs; Arabidopsis thaliana ACS, AAE7; Bacillus subtilis subsp. subtilis str. 168 acsA]
   note: the second step of two-step reaction (see R00235, R00316+R00236)   following after R00316; natural substrates
   ids: KEGG R00236
73. acetylenedicarboxylate + H2O = pyruvate + CO2
   enzyme: acetylenedicarboxylate decarboxylase (EC 4.1.1.78)
   note: natural substrates
   ids: KEGG R00218; MetaCyc 4.1.1.78-RXN; BRENDA BR48318
Gene names in square brackets are Swiss-Prot proteins with that EC number.